Automatic matches of the figure's words to Homo sapiens gene names (unchecked): CALR, HDAC4, LMNA, ALDOA, CLU, HLA-DRB1, HEXA, TNPO1, VEGFA, H2AX
Automatic matches of the figure's words to Mus musculus gene names (unchecked): Calr, Hdac4, Lmna, Aldoa, Clu, 106821731, Hexa, Tnpo1, Vegfa, H2ax

Caption: The regulatory/signaling pathway modules of identified proteins were analyzed by DAVID and STRING 8.1 (http://www.string.embl.de/). (A) apoptosis and cell cycle, (B) DNA repair, (C) alcohol metabolism, (D) carbohydrate catabolism and cellular macromolecule metabolism, (E) stress response, (F) RNA processing and protein synthesis.
Paper: Proteomic dissection of cell type-specific H2AX-interacting protein complex associated with hepatocellular carcinoma. Xiaoli Yang, et al. J Proteome Res. ;9(3):1402-1415. PMC3670604, F4
Pathway figure: Proteomic dissection of cell type-specific H2AX-interacting protein complex associated with hepatocellular carcinoma
